Relations of Homo sapiens OLFML2A in Comparative Toxicogenomics Database, through Pathway Commons
Gene-to-gene relations here were derived automatically, often by joining two papers through a shared chemical. They need not mean that one gene acts on the other.

OLFML2A has its expression controlled by INS [PMID 28628672]; NOG [PMID 27188386]; TGFB1 [PMID 30165855].
OLFML2A is affected by 17beta-estradiol [PMID 30165855]; 3-isobutyl-1-methyl-7H-xanthine [PMID 28628672]; Arsenic Trioxide [PMID 20458559]; N(alpha)-methyl-L-tryptophan [PMID 31054353]; N-nitrosodiethylamine [PMID 21527772]; O-methyleugenol [PMID 32234424]; aflatoxin B1 [PMID 28458013]; all-trans-retinoic acid [PMID 21934132]; benzo[a]pyrene [PMID 27901495]; bis(2-ethylhexyl) phthalate [PMID 31163220]; bisphenol A [PMID 25047013, 28628672, 30248606, 30951980]; cadmium atom [PMID 29741670, 35301059]; cadmium dichloride [PMID 26472689]; carbamazepine [PMID 25979313]; copper(II) oxide [PMID 22077320]; dexamethasone [PMID 28628672]; dioxygen [PMID 26516004]; dorsomorphin [PMID 27188386]; doxorubicin [PMID 29803840]; entinostat [PMID 26272509, 27188386]; fonofos [PMID 22847954]; formaldehyde [PMID 28937961]; indometacin [PMID 28628672]; nickel atom [PMID 24768652, 25583101]; parathion [PMID 22847954].
OLFML2A is affected by raloxifene hydrochloride [PMID 14699072]; silicon dioxide [PMID 25351596, 25895662]; sodium dodecyl sulfate [PMID 31734321]; sulforaphane [PMID 31838189]; temozolomide [PMID 31758290]; terbufos [PMID 22847954]; testosterone [PMID 33359661]; trichostatin A [PMID 27188386]; valproic acid [PMID 23179753, 24935251, 25979313, 26272509, 27188386, 28001369 and 1 more]; vorinostat [PMID 27188386].